Pathway figure: Vicious HIF activation cycle in glioma
Paper: Hypoxia and the hypoxia-inducible-factor pathway in glioma growth and angiogenesis. Balveen Kaur, et al. Neuro-oncol. 2005 Apr;7(2):134-153. PMC1871894, F7

Caption: Vicious HIF activation cycle in glioma. Genetic alterations (such as loss of PTEN or EGFR mutation) affect critical signaling pathways that lead to HIF-1 stabilization and activation. Transcriptional activity by HIF-1 directly upregulates genes that promote angiogenesis, such as VEGF. Although the upregulation and secretion of proangiogenic factors by tumor cells leads to a strong angiogenic response, the resulting tumor vasculature is abnormal, displaying leakiness due to excessive vascular permeability, focal thickening of vascular walls, and the formation of glomeruloids arising from excessive microvascular proliferation. The tumor vasculature also exhibits abnormal vessel branching, arteriovenous shunts, poor blood flow, and low structural integrity due to inappropriate strengthening of nascent vessels by smooth muscle/pericyte lining. Thrombotic events that arise from poor blood flow and increased tissue factor expression by the neoplasm lead to vascular occlusion. Combined, the vascular phenomena lead to further escalating levels of hypoxia, which in turn stimulates more HIF-1 expression and activation. These events take place at the growing edge of the tumor and lead to a constellation of microregions of hypoxia that develop into pseudopalisading necrosis fueling further HIF expression, angiogenesis, and peripheral tumor expansion. All of these factors lead to tumor growth and resistance to therapy, with HIF-1 as a main component of this vicious cycle.
